Caption: Mitochondrial metabolism is connected through biochemical pathways with arginine/NO metabolism, which is a biomarker of asthma inflammation. The TCA pathway is linked to the arginine-citrulline cycle, which gives rise to NO. Arginase 2 (ARG2) is increased in asthmatic airway epithelial mitochondria, and feeds arginine into the TCA cycle via ornithine to alpha-ketoglutarate (aKG) to enter TCA and increase electron transport chain (ETC) for energy production. The acceleration of the TCA cycle leads to intermediates that dampen proinflammatory signal transduction. MCTs freely diffuse into the mitochondria, are oxidized rapidly, and feed acetyl-CoA into the TCA cycle. MCT may be protective against inflammation related to metabolism in those individuals with greater arginine metabolism as determined by FENO. ASL, Arginine succinate lyase; ASS, arginine succinate synthetase; AST, aspartate aminotransferase; iNOS, inducible NO Synthase; OAT, ornithine aminotransferase; ROS, reactive oxygen species. Reproduced with permission from Xu et al.
Paper: The Precision Interventions for Severe and/or Exacerbation-Prone (PrecISE) Asthma Network: An overview of Network organization, procedures, and interventions. Steve N. Georas, et al. J Allergy Clin Immunol. ;149(2):488-516.e9. PMC8821377, F5
Pathway figure: Precision Interventions for Severe and/or Exacerbation-Prone (PrecISE) Asthma Network: An overview of Network organization, procedures, and interventions
